Organism: Homo sapiens

Regulation collected from pathway and interaction resources:
- BIRC6+RPS27A complex activates [this gene product] [SIGNOR; PMID 34199813]
- BIRC6+UBA52 complex activates [this gene product] [SIGNOR; PMID 34199813]
- BIRC6+UBB complex activates [this gene product] [SIGNOR; PMID 34199813]
- BIRC6+UBC complex activates [this gene product] [SIGNOR; PMID 34199813]
- RPS27A+UBE2A complex activates [this gene product] [SIGNOR; PMID 34199813]
- RPS27A+UBE2B complex activates [this gene product] [SIGNOR; PMID 34199813]
- RPS27A+UBE2C complex activates [this gene product] [SIGNOR; PMID 34199813]
- RPS27A+UBE2D1 complex activates [this gene product] [SIGNOR; PMID 34199813]
- RPS27A+UBE2D2 complex activates [this gene product] [SIGNOR; PMID 34199813]
- RPS27A+UBE2D3 complex activates [this gene product] [SIGNOR; PMID 34199813]
- RPS27A+UBE2D4 complex activates [this gene product] [SIGNOR; PMID 34199813]
- RPS27A+UBE2E1 complex activates [this gene product] [SIGNOR; PMID 34199813]
- RPS27A+UBE2E2 complex activates [this gene product] [SIGNOR; PMID 34199813]
- RPS27A+UBE2E3 complex activates [this gene product] [SIGNOR; PMID 34199813]
- RPS27A+UBE2G1 complex activates [this gene product] [SIGNOR; PMID 34199813]
- RPS27A+UBE2G2 complex activates [this gene product] [SIGNOR; PMID 34199813]
- RPS27A+UBE2H complex activates [this gene product] [SIGNOR; PMID 34199813]
- RPS27A+UBE2I complex activates [this gene product] [SIGNOR; PMID 34199813]
- RPS27A+UBE2J1 complex activates [this gene product] [SIGNOR; PMID 34199813]
- RPS27A+UBE2J2 complex activates [this gene product] [SIGNOR; PMID 34199813]
- RPS27A+UBE2K complex activates [this gene product] [SIGNOR; PMID 34199813]
- RPS27A+UBE2L3 complex activates [this gene product] [SIGNOR; PMID 34199813]
- RPS27A+UBE2L5 complex activates [this gene product] [SIGNOR; PMID 34199813]
- RPS27A+UBE2L6 complex activates [this gene product] [SIGNOR; PMID 34199813]
- RPS27A+UBE2M complex activates [this gene product] [SIGNOR; PMID 34199813]
- RPS27A+UBE2N complex activates [this gene product] [SIGNOR; PMID 34199813]
- RPS27A+UBE2NL complex activates [this gene product] [SIGNOR; PMID 34199813]
- RPS27A+UBE2Q1 complex activates [this gene product] [SIGNOR; PMID 34199813]
- RPS27A+UBE2Q2 complex activates [this gene product] [SIGNOR; PMID 34199813]
- RPS27A+UBE2R2 complex activates [this gene product] [SIGNOR; PMID 34199813]
- RPS27A+UBE2S complex activates [this gene product] [SIGNOR; PMID 34199813]
- RPS27A+UBE2T complex activates [this gene product] [SIGNOR; PMID 34199813]
- RPS27A+UBE2U complex activates [this gene product] [SIGNOR; PMID 34199813]
- RPS27A+UBE2V1 complex activates [this gene product] [SIGNOR; PMID 34199813]
- RPS27A+UBE2V2 complex activates [this gene product] [SIGNOR; PMID 34199813]
- RPS27A+UBE2W complex activates [this gene product] [SIGNOR; PMID 34199813]
- RPS27A+UBE2Z complex activates [this gene product] [SIGNOR; PMID 34199813]
- UBA52+UBE2A complex activates [this gene product] [SIGNOR; PMID 34199813]
- UBA52+UBE2B complex activates [this gene product] [SIGNOR; PMID 34199813]
- UBA52+UBE2C complex activates [this gene product] [SIGNOR; PMID 34199813]
- UBA52+UBE2D1 complex activates [this gene product] [SIGNOR; PMID 34199813]
- UBA52+UBE2D2 complex activates [this gene product] [SIGNOR; PMID 34199813]
- UBA52+UBE2D3 complex activates [this gene product] [SIGNOR; PMID 34199813]
- UBA52+UBE2D4 complex activates [this gene product] [SIGNOR; PMID 34199813]
- UBA52+UBE2E1 complex activates [this gene product] [SIGNOR; PMID 34199813]
- UBA52+UBE2E2 complex activates [this gene product] [SIGNOR; PMID 34199813]
- UBA52+UBE2E3 complex activates [this gene product] [SIGNOR; PMID 34199813]
- UBA52+UBE2G1 complex activates [this gene product] [SIGNOR; PMID 34199813]
- UBA52+UBE2G2 complex activates [this gene product] [SIGNOR; PMID 34199813]
- UBA52+UBE2H complex activates [this gene product] [SIGNOR; PMID 34199813]
- UBA52+UBE2I complex activates [this gene product] [SIGNOR; PMID 34199813]
- UBA52+UBE2J1 complex activates [this gene product] [SIGNOR; PMID 34199813]
- UBA52+UBE2J2 complex activates [this gene product] [SIGNOR; PMID 34199813]
- UBA52+UBE2K complex activates [this gene product] [SIGNOR; PMID 34199813]
- UBA52+UBE2L3 complex activates [this gene product] [SIGNOR; PMID 34199813]
- UBA52+UBE2L5 complex activates [this gene product] [SIGNOR; PMID 34199813]
- UBA52+UBE2L6 complex activates [this gene product] [SIGNOR; PMID 34199813]
- UBA52+UBE2M complex activates [this gene product] [SIGNOR; PMID 34199813]
- UBA52+UBE2N complex activates [this gene product] [SIGNOR; PMID 34199813]
- UBA52+UBE2NL complex activates [this gene product] [SIGNOR; PMID 34199813]
- UBA52+UBE2Q1 complex activates [this gene product] [SIGNOR; PMID 34199813]
- UBA52+UBE2Q2 complex activates [this gene product] [SIGNOR; PMID 34199813]
- UBA52+UBE2R2 complex activates [this gene product] [SIGNOR; PMID 34199813]
- UBA52+UBE2S complex activates [this gene product] [SIGNOR; PMID 34199813]
- UBA52+UBE2T complex activates [this gene product] [SIGNOR; PMID 34199813]
- UBA52+UBE2U complex activates [this gene product] [SIGNOR; PMID 34199813]
- UBA52+UBE2V1 complex activates [this gene product] [SIGNOR; PMID 34199813]
- UBA52+UBE2V2 complex activates [this gene product] [SIGNOR; PMID 34199813]
- UBA52+UBE2W complex activates [this gene product] [SIGNOR; PMID 34199813]
- UBA52+UBE2Z complex activates [this gene product] [SIGNOR; PMID 34199813]
- UBB+UBE2A complex activates [this gene product] [SIGNOR; PMID 34199813]
- UBB+UBE2B complex activates [this gene product] [SIGNOR; PMID 34199813]
- UBB+UBE2C complex activates [this gene product] [SIGNOR; PMID 34199813]
- UBB+UBE2D1 complex activates [this gene product] [SIGNOR; PMID 34199813]
- UBB+UBE2D2 complex activates [this gene product] [SIGNOR; PMID 34199813]
- UBB+UBE2D3 complex activates [this gene product] [SIGNOR; PMID 34199813]
- UBB+UBE2D4 complex activates [this gene product] [SIGNOR; PMID 34199813]
- UBB+UBE2E1 complex activates [this gene product] [SIGNOR; PMID 34199813]
- UBB+UBE2E2 complex activates [this gene product] [SIGNOR; PMID 34199813]
- UBB+UBE2E3 complex activates [this gene product] [SIGNOR; PMID 34199813]
- UBB+UBE2G1 complex activates [this gene product] [SIGNOR; PMID 34199813]
- UBB+UBE2G2 complex activates [this gene product] [SIGNOR; PMID 34199813]
- UBB+UBE2H complex activates [this gene product] [SIGNOR; PMID 34199813]
- UBB+UBE2I complex activates [this gene product] [SIGNOR; PMID 34199813]
- UBB+UBE2J1 complex activates [this gene product] [SIGNOR; PMID 34199813]
- UBB+UBE2J2 complex activates [this gene product] [SIGNOR; PMID 34199813]
- UBB+UBE2K complex activates [this gene product] [SIGNOR; PMID 34199813]
- UBB+UBE2L3 complex activates [this gene product] [SIGNOR; PMID 34199813]
- UBB+UBE2L5 complex activates [this gene product] [SIGNOR; PMID 34199813]
- UBB+UBE2L6 complex activates [this gene product] [SIGNOR; PMID 34199813]
- UBB+UBE2M complex activates [this gene product] [SIGNOR; PMID 34199813]
- UBB+UBE2N complex activates [this gene product] [SIGNOR; PMID 34199813]
- UBB+UBE2NL complex activates [this gene product] [SIGNOR; PMID 34199813]
- UBB+UBE2Q1 complex activates [this gene product] [SIGNOR; PMID 34199813]
- UBB+UBE2Q2 complex activates [this gene product] [SIGNOR; PMID 34199813]
- UBB+UBE2R2 complex activates [this gene product] [SIGNOR; PMID 34199813]
- UBB+UBE2S complex activates [this gene product] [SIGNOR; PMID 34199813]
- UBB+UBE2T complex activates [this gene product] [SIGNOR; PMID 34199813]
- UBB+UBE2U complex activates [this gene product] [SIGNOR; PMID 34199813]
- UBB+UBE2V1 complex activates [this gene product] [SIGNOR; PMID 34199813]
- UBB+UBE2V2 complex activates [this gene product] [SIGNOR; PMID 34199813]
- UBB+UBE2W complex activates [this gene product] [SIGNOR; PMID 34199813]
- UBB+UBE2Z complex activates [this gene product] [SIGNOR; PMID 34199813]
- UBC+UBE2A complex activates [this gene product] [SIGNOR; PMID 34199813]
- UBC+UBE2B complex activates [this gene product] [SIGNOR; PMID 34199813]
- UBC+UBE2C complex activates [this gene product] [SIGNOR; PMID 34199813]
- UBC+UBE2D1 complex activates [this gene product] [SIGNOR; PMID 34199813]
- UBC+UBE2D2 complex activates [this gene product] [SIGNOR; PMID 34199813]
- UBC+UBE2D3 complex activates [this gene product] [SIGNOR; PMID 34199813]
- UBC+UBE2D4 complex activates [this gene product] [SIGNOR; PMID 34199813]
- UBC+UBE2E1 complex activates [this gene product] [SIGNOR; PMID 34199813]
- UBC+UBE2E2 complex activates [this gene product] [SIGNOR; PMID 34199813]
- UBC+UBE2E3 complex activates [this gene product] [SIGNOR; PMID 34199813]
- UBC+UBE2G1 complex activates [this gene product] [SIGNOR; PMID 34199813]
- UBC+UBE2G2 complex activates [this gene product] [SIGNOR; PMID 34199813]
- UBC+UBE2H complex activates [this gene product] [SIGNOR; PMID 34199813]
- UBC+UBE2I complex activates [this gene product] [SIGNOR; PMID 34199813]
- UBC+UBE2J1 complex activates [this gene product] [SIGNOR; PMID 34199813]
- UBC+UBE2J2 complex activates [this gene product] [SIGNOR; PMID 34199813]
- UBC+UBE2K complex activates [this gene product] [SIGNOR; PMID 34199813]
- UBC+UBE2L3 complex activates [this gene product] [SIGNOR; PMID 34199813]
- UBC+UBE2L5 complex activates [this gene product] [SIGNOR; PMID 34199813]
- UBC+UBE2L6 complex activates [this gene product] [SIGNOR; PMID 34199813]
- UBC+UBE2M complex activates [this gene product] [SIGNOR; PMID 34199813]
- UBC+UBE2N complex activates [this gene product] [SIGNOR; PMID 34199813]
- UBC+UBE2NL complex activates [this gene product] [SIGNOR; PMID 34199813]
- UBC+UBE2Q1 complex activates [this gene product] [SIGNOR; PMID 34199813]
- UBC+UBE2Q2 complex activates [this gene product] [SIGNOR; PMID 34199813]
- UBC+UBE2R2 complex activates [this gene product] [SIGNOR; PMID 34199813]
- UBC+UBE2S complex activates [this gene product] [SIGNOR; PMID 34199813]
- UBC+UBE2T complex activates [this gene product] [SIGNOR; PMID 34199813]
- UBC+UBE2U complex activates [this gene product] [SIGNOR; PMID 34199813]
- UBC+UBE2V1 complex activates [this gene product] [SIGNOR; PMID 34199813]
- UBC+UBE2V2 complex activates [this gene product] [SIGNOR; PMID 34199813]
- UBC+UBE2W complex activates [this gene product] [SIGNOR; PMID 34199813]
- UBC+UBE2Z complex activates [this gene product] [SIGNOR; PMID 34199813]
- AR (Androgen receptor) regulates transcription of [this gene product] [HTRIdb; PMID 20610535]
- FOXP3 (Forkhead box protein P3) regulates transcription of [this gene product] [HTRIdb; PMID 20554955]

Intercellular roles and location: intracellular, transmembrane, transmembrane predicted

Target: RNF222
Identifier: A6NCQ9
Protein name: RING finger protein 222